SLC22A2 (solute carrier family 22 member 2)
Homo sapiens, CollecTRI2

Regulator class: other regulator or complex
Content: signed links from curated resources and from text mining of abstracts (ExTRI2); counts in brackets are statements of an increase or a decrease

Activated targets (2):
- CDK1 (cyclin dependent kinase 1): GOA
- CASP3 (caspase 3): GOA
